Organism: Synechococcus sp. (strain WH7803)

Sub-pathway: 5-amino-1-(5-phospho-D-ribosyl)imidazole-4-carboxamide from 5-amino-1-(5-phospho-D-ribosyl)imidazole-4-carboxylate
Step 1 of 2: Phosphoribosylaminoimidazole-succinocarboxamide synthase, gene purC (SynWH7803_1960), UniProt A5GN71, EC 6.3.2.6
  5-amino-1-(5-phospho-D-ribosyl)imidazole-4-carboxylate + L-aspartate + ATP = (2S)-2-[5-amino-1-(5-phospho-beta-D-ribosyl)imidazole-4-carboxamido]succinate + ADP + phosphate + 2 H(+) [RHEA:22628]
  Evidence for the pathway: by sequence model

Sub-pathway: 5-formamido-1-(5-phospho-D-ribosyl)imidazole-4-carboxamide from 5-amino-1-(5-phospho-D-ribosyl)imidazole-4-carboxamide (10-formyl THF route)
Step 1 of 1: Bifunctional purine biosynthesis protein PurH, gene purH (SynWH7803_0293), UniProt A5GIF4, EC 2.1.2.3, 3.5.4.10
  (6R)-10-formyltetrahydrofolate + 5-amino-1-(5-phospho-beta-D-ribosyl)imidazole-4-carboxamide = 5-formamido-1-(5-phospho-D-ribosyl)imidazole-4-carboxamide + (6S)-5,6,7,8-tetrahydrofolate [RHEA:22192]
  IMP + H2O = 5-formamido-1-(5-phospho-D-ribosyl)imidazole-4-carboxamide [RHEA:18445]
  Evidence for the pathway: by sequence model

Sub-pathway: IMP from 5-formamido-1-(5-phospho-D-ribosyl)imidazole-4-carboxamide
Step 1 of 1: Bifunctional purine biosynthesis protein PurH, gene purH (SynWH7803_0293), UniProt A5GIF4, EC 2.1.2.3, 3.5.4.10
  (6R)-10-formyltetrahydrofolate + 5-amino-1-(5-phospho-beta-D-ribosyl)imidazole-4-carboxamide = 5-formamido-1-(5-phospho-D-ribosyl)imidazole-4-carboxamide + (6S)-5,6,7,8-tetrahydrofolate [RHEA:22192]
  IMP + H2O = 5-formamido-1-(5-phospho-D-ribosyl)imidazole-4-carboxamide [RHEA:18445]
  Evidence for the pathway: by sequence model

Sub-pathway: N(2)-formyl-N(1)-(5-phospho-D-ribosyl)glycinamide from N(1)-(5-phospho-D-ribosyl)glycinamide (formate route)
Step 1 of 1: Formate-dependent phosphoribosylglycinamide formyltransferase, gene purT (SynWH7803_2526), UniProt A5GPT7, EC 6.3.1.21
  N(1)-(5-phospho-beta-D-ribosyl)glycinamide + formate + ATP => N(2)-formyl-N(1)-(5-phospho-beta-D-ribosyl)glycinamide + ADP + phosphate + H(+) [RHEA:24829]
  Evidence for the pathway: by sequence model

Sub-pathway: 5-amino-1-(5-phospho-D-ribosyl)imidazole from N(2)-formyl-N(1)-(5-phospho-D-ribosyl)glycinamide
Step 1 of 2: Phosphoribosylformylglycinamidine synthase subunit PurL, gene purL (SynWH7803_0003), UniProt A5GHL4, EC 6.3.5.3
  N(2)-formyl-N(1)-(5-phospho-beta-D-ribosyl)glycinamide + L-glutamine + ATP + H2O = 2-formamido-N(1)-(5-O-phospho-beta-D-ribosyl)acetamidine + L-glutamate + ADP + phosphate + H(+) [RHEA:17129]
  Location: Cytoplasm
  Function: Part of the phosphoribosylformylglycinamidine synthase complex involved in the purines biosynthetic pathway. Catalyzes the ATP-dependent conversion of formylglycinamide ribonucleotide (FGAR) and glutamine to yield formylglycinamidine ribonucleotide (FGAM) and glutamate. The FGAM synthase complex is composed of three subunits. PurQ produces an ammonia molecule by converting glutamine to glutamate. PurL transfers the ammonia molecule to FGAR to form FGAM in an ATP-dependent manner. PurS interacts with PurQ and PurL and is thought to assist in the transfer of the ammonia molecule from PurQ to PurL.
  Evidence for the pathway: by sequence model
Step 2 of 2: Phosphoribosylformylglycinamidine cyclo-ligase, gene purM (SynWH7803_0472), UniProt A5GIY3, EC 6.3.3.1
  2-formamido-N(1)-(5-O-phospho-beta-D-ribosyl)acetamidine + ATP = 5-amino-1-(5-phospho-beta-D-ribosyl)imidazole + ADP + phosphate + H(+) [RHEA:23032]
  Location: Cytoplasm
  Evidence for the pathway: by sequence model

Pathway: IMP biosynthesis via de novo pathway (purine metabolism) in Synechococcus sp. (strain WH7803).
